Reaction: carbamoyl phosphate (MNXM138) + L-ornithine (MNXM741175) = H(+) (MNXM1) + L-citrulline (MNXM732471) + phosphate (MNXM9)
Mass and charge balanced.
Compounds:
- carbamoyl phosphate (MNXM138; chebi:58228), CH2NO5P, charge -2, SMILES [H]N([H])C(=O)OP(=O)([O-])[O-]
- L-ornithine (MNXM741175; chebi:46911), C5H13N2O2, charge 1, SMILES [NH3+]CCC[C@H]([NH3+])C(=O)[O-]
- H(+) (MNXM1; mnx:PROTON), H, charge 1, SMILES [H+]
- L-citrulline (MNXM732471; chebi:57743), C6H13N3O3, charge 0, SMILES NC(=O)NCCC[C@H]([NH3+])C(=O)[O-]
- phosphate (MNXM9; chebi:43474), HO4P, charge -2, SMILES [H]OP(=O)([O-])[O-]

The same reaction in each source database:
- BiGG: L-Citrulline + H+ + Phosphate = Carbamoyl phosphate + Ornithine
- BiGG: Carbamoyl phosphate + Ornithine = L-Citrulline + H+ + Phosphate
- BiGG: L-Citrulline + H+ + Phosphate = Carbamoyl phosphate + L Ornithine C5H13N2O2
- BiGG: L-Citrulline + 2 H+ + Phosphate = Carbamoyl phosphate + Ornithine
- BiGG: H+ + Phosphate + L-Citrulline = Ornithine + Carbamoyl phosphate
- BiGG: L-Citrulline + Phosphate = Carbamoyl phosphate + Ornithine
- BiGG: Phosphate + L-Citrulline = Ornithine + Carbamoyl phosphate
- KEGG: Carbamoyl phosphate + L-Ornithine <=> Orthophosphate + L-Citrulline
- MetaCyc: L-ornithine + carbamoyl phosphate <=> H+ + L-citrulline + phosphate
- Rhea: carbamoyl phosphate + L-ornithine = L-citrulline + phosphate + H(+)
- SABIO-RK: L-Ornithine + Carbamoyl phosphate = Phosphate + L-Citrulline
- ModelSEED: Ornithine + Carbamoylphosphate = Phosphate + H+ + Citrulline

Names: Ornithine carbamoyltransferase; Ornithine carbamoyltransferase catabolic; Ornithine carbamoyltransferase, irreversible; Ornithine carbamoyltransferase, chloroplast; Ornithine carbamoyltransferase, mitochondrial; carbamoyl-phosphate:L-ornithine carbamoyltransferase; Carbamoyl-phosphate:L-ornithine carbamoyltransferase; L-ornithine carbamoyltransferase; L-ornithine carbamyltransferase; L-ornithine transcarbamylase; OCBTi; OTC; R01398; carbamylphosphate-ornithine transcarbamylase; citrulline phosphorylase; ornithine carbamoyltransferase; ornithine carbamoyltransferase, irreversible; ornithine carbamyltransferase; ornithine transcarbamylase; ornithinecarbamoyltransferase-irreversible; ORNCARBAMTRANSFER-RXN.m; RXN-13482.d; putrescine carbamoyltransferase
EC numbers: 2.1.3.3 (ornithine carbamoyltransferase); 2.1.3.6 (putrescine carbamoyltransferase)
Source identifiers: BiGG OCBT, BiGG OCBT2i, BiGG OCBT_1, BiGG OCBT_2, BiGG OCBTm, BiGG OCT, BiGG OCTh, BiGG OCTm, KEGG R01398, MetaCyc ORNCARBAMTRANSFER-RXN, Rhea 19513, SABIO-RK 98, ModelSEED rxn01019, ModelSEED rxn20493, ModelSEED rxn28051
MetaNetX MNXR102137
